Triacylglycerol biosynthesis in Xenopus laevis (African clawed frog)

Class: Glycerolipid metabolism

Member: Diacylglycerol O-acyltransferase 2, gene dgat2, UniProt Q6PAZ3, EC 2.3.1.20, 2.3.1.76
  an acyl-CoA + a 1,2-diacyl-sn-glycerol => a triacyl-sn-glycerol + CoA [RHEA:10868]
  all-trans-retinol + an acyl-CoA => an all-trans-retinyl ester + CoA [RHEA:11488]
  2-(9Z-octadecenoyl)-glycerol + (9Z)-octadecenoyl-CoA => 1,2-di-(9Z-octadecenoyl)-sn-glycerol + CoA [RHEA:37911]
  1,2-di-(9Z-octadecenoyl)-sn-glycerol + (9Z)-octadecenoyl-CoA => 1,2,3-tri-(9Z-octadecenoyl)-glycerol + CoA [RHEA:38219]
  all-trans-retinol + hexadecanoyl-CoA => all-trans-retinyl hexadecanoate + CoA [RHEA:38175]
  1-O-(9Z-octadecenyl)-glycerol + (9Z)-octadecenoyl-CoA => 1-O-(9Z-octadecyl)-3-(9Z-octadecenoyl)-glycerol + CoA [RHEA:55340]
  1-(9Z-octadecenoyl)-glycerol + (9Z)-octadecenoyl-CoA => 1,2-di-(9Z-octadecenoyl)-glycerol + CoA [RHEA:37915]
  1,2-di-(9Z-octadecenoyl)-sn-glycerol + hexadecanoyl-CoA => 1,2-di-(9Z)-octadecenoyl-3-hexadecanoyl-sn-glycerol + CoA [RHEA:38163]
  1,3-di-(9Z-octadecenoyl)-glycerol + (9Z)-octadecenoyl-CoA => 1,2,3-tri-(9Z-octadecenoyl)-glycerol + CoA [RHEA:38435]
  2,3-di-(9Z)-octadecenoyl-sn-glycerol + (9Z)-octadecenoyl-CoA => 1,2,3-tri-(9Z-octadecenoyl)-glycerol + CoA [RHEA:38439]
  2-(9Z-octadecenoyl)-glycerol + hexadecanoyl-CoA => 1-hexadecanoyl-2-(9Z-octadecenoyl)-sn-glycerol + CoA [RHEA:38071]
  Location: Endoplasmic reticulum membrane; Multi-pass membrane protein. Lipid droplet. Cytoplasm, perinuclear region
Member: Glycerol-3-phosphate acyltransferase 3, gene gpat3, UniProt Q68F37, EC 2.3.1.15, 2.3.1.51
  sn-glycerol 3-phosphate + an acyl-CoA => a 1-acyl-sn-glycero-3-phosphate + CoA [RHEA:15325]
  a 1-acyl-sn-glycero-3-phosphate + an acyl-CoA => a 1,2-diacyl-sn-glycero-3-phosphate + CoA [RHEA:19709]
  dodecanoyl-CoA + sn-glycerol 3-phosphate => 1-dodecanoyl-sn-glycerol 3-phosphate + CoA [RHEA:35727]
  sn-glycerol 3-phosphate + hexadecanoyl-CoA => 1-hexadecanoyl-sn-glycero-3-phosphate + CoA [RHEA:35723]
  sn-glycerol 3-phosphate + (9Z)-octadecenoyl-CoA => 1-(9Z-octadecenoyl)-sn-glycero-3-phosphate + CoA [RHEA:37199]
  (9Z,12Z)-octadecadienoyl-CoA + sn-glycerol 3-phosphate => 1-(9Z,12Z)-octadecadienoyl-sn-glycero-3-phosphate + CoA [RHEA:37203]
  1-tetradecanoyl-sn-glycerol 3-phosphate + (9Z)-octadecenoyl-CoA => 1-tetradecanoyl-2-(9Z)-octadecenoyl-sn-glycero-3-phosphate + CoA [RHEA:37187]
  1-hexadecanoyl-sn-glycero-3-phosphate + (9Z)-octadecenoyl-CoA => 1-hexadecanoyl-2-(9Z-octadecenoyl)-sn-glycero-3-phosphate + CoA [RHEA:33187]
  1-(9Z-octadecenoyl)-sn-glycero-3-phosphate + (9Z)-octadecenoyl-CoA => 1,2-di-(9Z-octadecenoyl)-sn-glycero-3-phosphate + CoA [RHEA:37131]
  1-(6Z,9Z,12Z-octadecatrienoyl)-sn-glycero-3-phosphate + (9Z)-octadecenoyl-CoA => (6Z,9Z,12Z)-octadecatrienoyl-2-(9Z)-octadecenoyl-sn-glycero-3-phosphate + CoA [RHEA:37179]
  1-(9Z,12Z,15Z)-octadecatrienoyl-sn-glycero-3-phosphate + (9Z)-octadecenoyl-CoA => 1-(9Z,12Z,15Z)-octadecatrienoyl-2-(9Z)-octadecenoyl-sn-glycero-3-phosphate + CoA [RHEA:37139]
  1-(9Z-octadecenoyl)-sn-glycero-3-phosphate + tetradecanoyl-CoA => 1-(9Z)-octadecenoyl-2-tetradecanoyl-sn-glycero-3-phosphate + CoA [RHEA:37171]
  1-(9Z-octadecenoyl)-sn-glycero-3-phosphate + hexadecanoyl-CoA => 1-(9Z)-octadecenoyl-2-hexadecanoyl-sn-glycero-3-phosphate + CoA [RHEA:37143]
  1-(9Z-octadecenoyl)-sn-glycero-3-phosphate + octadecanoyl-CoA => 1-(9Z-octadecenoyl)-2-octadecanoyl-sn-glycero-3-phosphate + CoA [RHEA:37147]
  1-(9Z-octadecenoyl)-sn-glycero-3-phosphate + (9Z,12Z)-octadecadienoyl-CoA => 1-(9Z)-octadecenoyl-2-(9Z,12Z)-octadecadienoyl-sn-glycero-3-phosphate + CoA [RHEA:37159]
  1-(5Z,8Z,11Z,14Z-eicosatetraenoyl)-sn-glycero-3-phosphate + (9Z)-octadecenoyl-CoA => 1-(5Z,8Z,11Z,14Z)-eicosatetraenoyl-2-(9Z)-octadecenoyl-sn-glycero-3-phosphate + CoA [RHEA:37455]
  Location: Endoplasmic reticulum membrane; Multi-pass membrane protein
  Function: Converts glycerol-3-phosphate to 1-acyl-sn-glycerol-3-phosphate (lysophosphatidic acid or LPA) by incorporating an acyl moiety at the sn-1 position of the glycerol backbone. Also converts LPA into 1,2-diacyl-sn-glycerol-3-phosphate (phosphatidic acid or PA) by incorporating an acyl moiety at the sn-2 position of the glycerol backbone. Protects cells against lipotoxicity.
Member: 2-acylglycerol O-acyltransferase 1, gene mogat1, UniProt Q3KPP4, EC 2.3.1.22
  a 2-acylglycerol + an acyl-CoA => a 1,2-diacylglycerol + CoA [RHEA:16741]
  a 2-acylglycerol + an acyl-CoA => a 1,2-diacyl-sn-glycerol + CoA [RHEA:32947]
  a 2-acylglycerol + an acyl-CoA => a 2,3-diacyl-sn-glycerol + CoA [RHEA:38467]
  a 1-acylglycerol + an acyl-CoA => a 1,2-diacylglycerol + CoA [RHEA:39943]
  a 1-acylglycerol + an acyl-CoA => a 1,3-diacylglycerol + CoA [RHEA:77571]
  a 1-acyl-sn-glycerol + an acyl-CoA => a 1,3-diacyl-sn-glycerol + CoA [RHEA:77559]
  a 3-acyl-sn-glycerol + an acyl-CoA => a 1,3-diacyl-sn-glycerol + CoA [RHEA:77555]
  Location: Endoplasmic reticulum membrane; Multi-pass membrane protein
  Evidence for the pathway: by similarity
Member: 2-acylglycerol O-acyltransferase 2-A, gene mogat2-a, UniProt Q2KHS5, EC 2.3.1.20, 2.3.1.22
  a 2-acylglycerol + an acyl-CoA => a 1,2-diacylglycerol + CoA [RHEA:16741]
  a 2-acylglycerol + an acyl-CoA => a 1,2-diacyl-sn-glycerol + CoA [RHEA:32947]
  a 2-acylglycerol + an acyl-CoA => a 2,3-diacyl-sn-glycerol + CoA [RHEA:38467]
  a 1-acylglycerol + an acyl-CoA => a 1,2-diacylglycerol + CoA [RHEA:39943]
  a 1-acylglycerol + an acyl-CoA => a 1,3-diacylglycerol + CoA [RHEA:77571]
  1-O-alkylglycerol + an acyl-CoA => 1-O-alkyl-3-acylglycerol + CoA [RHEA:77627]
  an acyl-CoA + a 1,2-diacyl-sn-glycerol => a triacyl-sn-glycerol + CoA [RHEA:10868]
  Location: Endoplasmic reticulum membrane; Multi-pass membrane protein. Cytoplasm, perinuclear region
Member: 2-acylglycerol O-acyltransferase 2-B, gene mogat2-b, UniProt Q5M7F4, EC 2.3.1.20, 2.3.1.22
  a 2-acylglycerol + an acyl-CoA => a 1,2-diacylglycerol + CoA [RHEA:16741]
  a 2-acylglycerol + an acyl-CoA => a 1,2-diacyl-sn-glycerol + CoA [RHEA:32947]
  a 2-acylglycerol + an acyl-CoA => a 2,3-diacyl-sn-glycerol + CoA [RHEA:38467]
  a 1-acylglycerol + an acyl-CoA => a 1,2-diacylglycerol + CoA [RHEA:39943]
  a 1-acylglycerol + an acyl-CoA => a 1,3-diacylglycerol + CoA [RHEA:77571]
  1-O-alkylglycerol + an acyl-CoA => 1-O-alkyl-3-acylglycerol + CoA [RHEA:77627]
  an acyl-CoA + a 1,2-diacyl-sn-glycerol => a triacyl-sn-glycerol + CoA [RHEA:10868]
  Location: Endoplasmic reticulum membrane; Multi-pass membrane protein. Cytoplasm, perinuclear region
